Organism: Homo sapiens
Source: DisGeNet, disease

Members (4):
1. EHHADH, GPX3, SLC2A2, SLC34A1

Category: De Toni-Debre-Fanconi Syndrome